Stabilization and accumulation of cytoplasmic beta-catenin (Canonical) ( Mammalian Wnt signaling pathway Diagram )

Organism: Homo sapiens
Source: INOH (Pathway Commons 12) MI0018528

PMID: 15473860

Steps in order:

Reaction 1: Dissociation
Reaction: Axin:APC:beta-catenin:GSK-3 {form 1} => APC + beta-catenin + GSK-3 + Axin
Location: cytosol
Where:
  Axin:APC:beta-catenin:GSK-3 {form 1} = complex of GSK-3, beta-catenin, Axin, APC
  GSK-3: any of GSK3B
  beta-catenin: family of Homo sapiens CTNNB1; Caenorhabditis elegans wrm-1; Drosophila melanogaster arm; Xenopus laevis ctnnb1.L
  Axin: family of Homo sapiens AXIN1, AXIN2; Drosophila melanogaster Axn; Xenopus laevis axin1.L
  APC: family of Homo sapiens APC; Caenorhabditis elegans apr-1; Drosophila melanogaster Apc; Xenopus laevis apc.L
PMID: 15473860
Follows, from another pathway: Signaling without Wnt (Canonical) ( Mammalian Wnt signaling pathway Diagram ); Beta catenin degradation signaling (Canonical) ( Mammalian Wnt signaling pathway Diagram )
Next: step 6, step 3

Reaction 2: Phosphorylation reaction
Reaction: Arrow/LRP5/6 => Arrow/LRP5/6_p {phosphorylated}
Location: plasma membrane (integral to plasma membrane)
Where:
  Arrow/LRP5/6: family of Homo sapiens LRP6, LRP5; Drosophila melanogaster arr
  Arrow/LRP5/6_p: family of Homo sapiens LRP6, LRP5; Drosophila melanogaster arr
PMID: 15473860, 14731402
Next: step 3

Reaction 3: Binding
Reaction: Axin [cytosol] + Arrow/LRP5/6_p {phosphorylated} [plasma membrane (integral to plasma membrane)] => Axin:Arrow/LRP5/6 [plasma membrane]
Where:
  Axin:Arrow/LRP5/6 = complex of Axin, Arrow/LRP5/6_p {phosphorylated}
PMID: 15473860, 12636921, 14731402, 11336703
Next: step 7

Reaction 4: Binding
Reaction: Frizzled [plasma membrane (integral to plasma membrane)] + Dsh [cytosol] => Frizzled:Dsh {form 1} [plasma membrane]
Where:
  Frizzled: family of Homo sapiens O16147, FZD9, FZD7, FZD1, FZD8, FZD2, FZD10, FZD5, FZD4, FZD3, FZD6; Drosophila melanogaster fz2
  Dsh: family of Homo sapiens DVL2, DVL1, DVL3, DVL1P1; Drosophila melanogaster dsh
  Frizzled:Dsh {form 1} = complex of Dsh, Frizzled
PMID: 15473860, 14636582
Next: step 7, step 6, step 5

Reaction 5: Phosphorylation reaction
Reaction: Dsh => Dsh_p {phosphorylated}
Location: plasma membrane (extrinsic to internal side of plasma membrane)
Enzyme or catalyst: CKIe
Where:
  Dsh_p: family of Homo sapiens DVL2, DVL1, DVL3, DVL1P1; Drosophila melanogaster dsh
  CKIe: family of Homo sapiens CSNK1E; Xenopus laevis csnk1e.L
PMID: 10517632, 10656974

Reaction 6: Binding
Reaction: GBP/Frat [cytosol] + Dsh [plasma membrane (extrinsic to internal side of plasma membrane)] + GSK-3 [cytosol] => Dsh:GBP/Frat:GSK-3 [plasma membrane (extrinsic to internal side of plasma membrane)]
Where:
  GBP/Frat: family of Homo sapiens FRAT2, FRAT1; Xenopus laevis frat2.S
  Dsh:GBP/Frat:GSK-3 = complex of GBP/Frat, GSK-3, Dsh
PMID: 10882137, 10684251, 9635432, 15473860, 10428961

Reaction 7: Binding
Reaction: Dsh + Axin => Dsh:Axin {form 1}
Location: plasma membrane (extrinsic to internal side of plasma membrane)
Where:
  Dsh:Axin {form 1} = complex of Axin, Dsh
PMID: 10688669, 15473860

Members (25): APC, AXIN1, AXIN2, CSNK1E, CTNNB1, DVL1, DVL1P1, DVL2, DVL3, FRAT1, FRAT2, FZD1, FZD10, FZD2, FZD3, FZD4, FZD5, FZD6, FZD7, FZD8, FZD9, GSK3B, LRP5, LRP6, O16147
Drosophila melanogaster genes: Apc, Axn, arm, arr, dsh, fz2
Xenopus laevis genes: apc.L, axin1.L, csnk1e.L, ctnnb1.L, frat2.S
Caenorhabditis elegans genes: apr-1, wrm-1